MNXR112358: R08866

Reaction: phosphonoformate (MNXM5274) = Formylphosphonate (MNXM7671)
Not balanced or not checked.

The same reaction in each source database:
- KEGG R08866: Formylphosphonate <=> Phosphonoformate
- ModelSEED rxn15830 (R08866): Formylphosphonate = Foscarnet
